Ligand: CCL14
Organism: Mus musculus

Receptors in cell-cell communication lists:
Ackr4 (Atypical chemokine receptor 4): listed by Yuzwa 2016
Ccr1 (C-C chemokine receptor type 1): listed by Yuzwa 2016
Ccr3 (Probable C-C chemokine receptor type 3): listed by Yuzwa 2016
Ccr5 (C-C chemokine receptor type 5): listed by Yuzwa 2016